Ligand: MK-5046
Type: synthetic organic

Targets:
BB1 receptor [NMBR] (agonist, full agonist; pIC50 5.0; human; PMID 23892571, 21036912)
BB2 receptor [GRPR] (agonist, full agonist; pIC50 5.0; human; PMID 23892571)
BB3 receptor [BRS3] (agonist, selective; pKi 7.7-8.4; human; PMID 23892571, 24900253)
BB3 receptor [Brs3] (agonist, full agonist; pKi 8.8; mouse; PMID 21036912)
BB3 receptor [BRS3] (agonist, full agonist; pEC50 7.6; human; PMID 24900253)
BB3 receptor [BRS3] (agonist, full agonist; pIC50 6.8-7.6; human; PMID 23892571, 24900253)